Complex: SARS-CoV uncleaved Spike protein complex
Organism: Severe acute respiratory syndrome-related coronavirus
Complex Portal accession: CPX-7088
Assembly: Homotrimer

Spike protein complex of the SARS-CoV coronavirus that binds to human receptor ACE2 (Q9BYF1) and CLEC4M/DC-SIGNR (Q9H2X3). Cell entry via binding of Spike to the ACE2 receptor (CPX-5695) relies on two proteolytic cleavage events facilitated by host proteases, such as furin (P09958) and TMPRSS2 (O15393): the first cleavage occurs at the S1/S2 site, the second at the S2' site. Cleavage at the S1/S2 site can occur prior to exit from an infected cell or once bound to ACE2 on the surface of a new host cell. Cleavage at the S2' site occurs only on the surface of the new host cell. While furin is active in the Golgi and on the plasma membrane and can cleave Spike at both cleavage sites, TMPRSS2 only facilitates S2' cleavage on the plasma membrane. While cleaved Spike (CPX-5694) greatly enhances viral entry into the host cell, it is not strictly required for infection and not all Spike complexes on the viral surface are cleaved. Contrary to the activity of Spike in related SARS-CoV-2 (CPX-5682), owing to a different furin cleavage site, cleavage and activation of SARS-CoV Spike by furin and TMPRSS2 is less efficient. It is therefore thought that SARS-CoV virions may rely more heavily on the less efficient cell entry process via endosomes and the use of an alternative protease, e.g. cathepsin L (P07711).

Properties: The Spike protein is cleaved by a host protease, e.g. furin (P09958), into S1 and S2 chains (CPX-5694). The cleavage alters the conformation of Spike and, once bound to the host cell via its receptor ACE2 (CPX-5695), an S2' cleavage site is exposed to a second host protease, e.g. TMPRSS2 (O15393), on the cell surface of a new host cell. This second cleavage exposes a run of hydrophobic amino acids that rapidly buries itself in the host cell membrane. Next, the S1 domains appear to spontaneously dissociate from the complex while the S1/S2-S2' fragment remains an integral par of this complex. This allows the tightly packed S2 trimer to stretch out into a long central three-stranded coiled-coil which subsequently folds back onto itself to form a six-helix bundle structure. Acting like a SNARE complex, this forces the viral and cell membranes to fuse.

Gene Ontology: membrane fusion (GO:0061025); receptor-mediated virion attachment to host cell (GO:0046813); viral envelope (GO:0019031); positive regulation of viral entry into host cell (GO:0046598); host cell surface receptor binding (GO:0046789)

Components:
1. S (Spike glycoprotein, UniProt P59594), 3 copies

Disease: Severe acute respiratory syndrome [EFO:0000694]: A viral respiratory infection caused by the SARS coronavirus. It is transmitted through close person-to-person contact. It is manifested with high fever, headache, dry cough and myalgias. It may progress to pneumonia and cause death.
Reactome: R-COV-9683675, R-COV-9683676, R-COV-9683768, R-COV-9685471
PDB structures: 8h13, 8h14, 5xlr, 6acc, 6acd, 5wrg, 5x58, 5x5b, 6crw, 6crx, 6crz, 6cs0
EMDB maps: EMD-34423, EMD-34424, EMD-6679, EMD-6703, EMD-6705, EMD-6732, EMD-7574, EMD-7575, EMD-7577, EMD-7578, EMD-9588, EMD-9589
Evidence: physical interaction evidence used in manual assertion (ECO:0000353); intact:EBI-25474841
References: PMID 34321669, PMID 30102747, PMID 28393837, PMID 16954221, PMID 30356097, PMID 28008928, PMID 28636671